fatty acid biosynthesis initiation II (PWY-5966)

Organism: Pseudomonas aeruginosa PAO1
Source: PAMDB

Proteins
3-oxoacyl-[acyl-carrier-protein] synthase 2 (fabF, PA2965)

Metabolites
Hydrogen ion; coenzyme A; Carbon dioxide; acetyl-CoA